Immanuel2024 - Bacillus subtilis Levan Biosynthesis (BioModels MODEL2504110001): EC 3.2.1.65
Organism: Bacillus subtilis
1 reaction and 1 gene.

- Levan <-> D_Fructose in the extracellular. levanse(EC 3.2.1.65), encoded by sacC.